Butanoate metabolism in Haemonchus contortus
Subsystem of Haecon_GEMv05, a genome-scale metabolic model of Haemonchus contortus. It holds 5 reactions and 13 genes.

reaction | equation | compartment | EC | gene rule | PMID
MAR00718: 2-Hydroxyglutarate:(acceptor) 2-oxidoreductase | AKG + FADH2 => 2-hydroxyglutarate + FAD | cytosol | 1.1.99.2 | V3C99_013887 | -
MAR03163: butanoyl-CoA:electron-transfer flavoprotein 2,3-oxidoreductase | butyryl-CoA + FAD => crotonyl-CoA + FADH2 | mitochondria | 1.3.99.3 | V3C99_011767 or V3C99_014903 or V3C99_014905 or V3C99_014992 | 13295225, 3597357
MAR04461: (R)-3-Hydroxybutanoate:NAD+ oxidoreductase | (R)-3-hydroxybutanoate + NAD+ <=> acetoacetate + H+ + NADH | mitochondria | 1.1.1.30 | V3C99_003719 or V3C99_003720 or V3C99_007365 or V3C99_007366 or V3C99_007367 | 1639787, 3355176, 3705199, 475768, 719045, 7686368, 8608144, 8679568
MAR04604: acetyl-CoA:acetoacetyl-CoA C-acetyltransferase (thioester-hydrolysing, carboxymethyl-forming) | acetoacetyl-CoA + acetyl-CoA + H2O => CoA + H+ + HMG-CoA | peroxisome | 2.3.3.10 | V3C99_015195 | 11087424, 11108725, 1358203, 7893153
MAR05351: 2-hydroxybutyrate:NAD+ oxidoreductase | 2-hydroxybutyrate + NAD+ <=> 2-oxobutyrate + H+ + NADH | cytosol | 1.1.1.27 | V3C99_013569 or V3C99_013570 | -